Pathway figure: Activation of mTOR (mechanistic target of rapamycin) in rheumatic diseases
Paper: Activation of mTOR (mechanistic target of rapamycin) in rheumatic diseases. Andras Perl. Nat Rev Rheumatol. ;12(3):169-182. PMC5314913, F2
Text mining of the figure suggests these Homo sapiens genes: CD28, CD4, LCK, RAB4A, TGFB1, IFNG, TNF, FH

Caption: Mechanistic target of rapamycin (mTOR) is a sensor of metabolic stress and integrator of environmental cues. Activation of mTOR complex 1 (mTORC1) is triggered by oxidative stress, amino-acid levels and endosomal traffic to the lysosome by small GTPases such as Rab4A. In turn, mTORC1 promotes inflammation by skewing T-cell development. Oxidative stress is promoted by mitochondrial electron transport and balanced by the production of reduced glutathione (GSH) and its regeneration by NADPH via the pentose phosphate pathway (PPP). Oxidative stress and activation of mTORC1 inhibit the expression of FoxP3, leading to contraction of the T regulatory (TREG) cell population, and expansion of proinflammatory T-cell lineages such as T helper (TH) 1, TH17, T follicular helper (TFH) and double-negative (DN) T cells. Pharmacological interventions by rapamycin (RAPA), N-acetylcysteine (NAC) and 3-(3-pyridyl)-2-hydroxy-2-phosphonopropanoic acid (3-PEHPC) are highlighted in yellow. AKT, RAC serine/threonine-protein kinase; ANA, antinuclear antibodies; GTP-binding protein Rheb; IFNγ, interferon γ; Lck, tyrosine-protein kinase Lck; PI3K, phosphatidylinositide 3-kinase; Rheb, SLE, systemic lupus erythematosus; TAL, transaldolase; TCR, T-cell receptor; TGFβ1, transforming growth factor β1.
